Reaction: GDP + beta-D-Gal-(1->4)-[alpha-L-Fuc-(1->3)]-beta-D-GlcNAc-(1->3)-beta-D-Gal-(1->4)-beta-D-GlcNAc-(1->3)-beta-D-Gal-(1->4)-beta-D-Glc-(1<->1')-Cer = GDP-L-fucose + I-antigen
Not balanced or not checked.
Compounds:
- GDP (MNXM1103285; chebi:58189), C10H12N5O11P2, charge -3, SMILES NC1=NC2=C(N=CN2[C@@H]2O[C@H](COP(=O)([O-])OP(=O)([O-])[O-])[C@@H](O)[C@H]2O)C(=O)N1
- beta-D-Gal-(1->4)-[alpha-L-Fuc-(1->3)]-beta-D-GlcNAc-(1->3)-beta-D-Gal-(1->4)-beta-D-GlcNAc-(1->3)-beta-D-Gal-(1->4)-beta-D-Glc-(1<->1')-Cer (MNXM7896; chebi:90360), C50H83N3O37*2, charge 0, SMILES [*]C(=O)N[C@@H](CO[C@@H]1O[C@H](CO)[C@@H](O[C@@H]2O[C@H](CO)[C@H](O)[C@H](O[C@@H]3O[C@H](CO)[C@@H](O[C@@H]4O[C@H](CO)[C@H](O)[C@H](O[C@@H]5O[C@H](CO)[C@@H](O[C@@H]6O[C@H](CO)[C@H](O)[C@H](O)[C@H]6O)[C@H](O[C@@H]6O[C@@H](C)[C@@H](O)[C@@H](O)[C@@H]6O)[C@H]5NC(C)=O)[C@H]4O)[C@H](O)[C@H]3NC(C)=O)[C@H]2O)[C@H](O)[C@H]1O)[C@@H]([*])O
- GDP-L-fucose (MNXM1364175; chebi:17009), C16H25N5O15P2, charge 0, SMILES C[C@@H]1OC(OP(=O)(O)OP(=O)(O)OC[C@H]2O[C@@H](N3C=NC4=C3N=C(N)NC4=O)[C@H](O)[C@@H]2O)[C@@H](O)[C@H](O)[C@@H]1O
- I-antigen (MNXM162757; biggM:galacglcgal14acglcgalgluside_cho)

The same reaction in each source database:
- BiGG: GDP C10H12N5O11P2 + H+ + V3Fuc-nLc6Cer = GDP-L-fucose + I-antigen

Names: Alpha-(1,3)-fucosyltransferase

Source identifiers: BiGG FUT96g_cho
MetaNetX MNXR99758
